prdm5 (ZFIN:ZDB-GENE-040708-1)
GO-CAM causal activity model. Organism: Danio rerio.

Annotated activities:
- prdm5 acts causally upstream of or within embryonic viscerocranium morphogenesis [genetic interaction: PMID 23109401]
- prdm5 acts causally upstream of or within embryonic neurocranium morphogenesis [genetic interaction: PMID 23109401]
- prdm5 acts causally upstream of or within regulation of non-canonical Wnt signaling pathway [mutant phenotype: PMID 19169355]
- prdm5 acts causally upstream of or within regulation of DNA-templated transcription [mutant phenotype: PMID 19169355]
- prdm5 acts causally upstream of or within embryonic cranial skeleton morphogenesis [mutant phenotype: PMID 23109401]
- prdm5 acts causally upstream of or within regulation of canonical Wnt signaling pathway [mutant phenotype: PMID 19169355]